# Nuclear receptor subfamily 0 group B
Organism: Homo sapiens
Source: HGNC, mainclass

Members (2):
- NR0B1, NR0B2